A compound

[Properties]
- Formula: C48H72O14
- Exact mass: 872.4922
- Mol weight: 873.07

[Reactions]
- Avermectin B1a monosaccharide + dTDP-L-oleandrose <=> this compound + dTDP (R06489, EC 2.4.1.-)

[Pathways]
- Biosynthesis of 12-, 14- and 16-membered macrolides (map00522)
- Metabolic pathways (map01100)
- Biosynthesis of secondary metabolites (map01110)

[Modules]
- Avermectin biosynthesis, 2-methylbutanoyl-CoA/isobutyryl-CoA => 6,8a-Seco-6,8a-deoxy-5-oxoavermectin 1a/1b aglycone => avermectin A1a/B1a/A1b/B1b (M00777)

[Classification]
- Lipids > PK  Polyketides > PK04 Macrolides and lactone polyketides

This compound is Avermectin B1a.
KEGG compound C11983

[Cross-references]
- CAS: 65195-55-3
- PubChem: 14144
- ChEBI: 29534
- LIPIDMAPS: LMPK04000024
- J-GLOBAL: J33.374C
